Reaction: deoxybrevianamide E (MNXM1100358) + NAD(P)H (MNXM162231) + O2 (MNXM735438) = 6-hydroxydeoxybrevianamide E (MNXM1100834) + NAD(P) (MNXM137) + H2O (WATER)
Not balanced or not checked.
Compounds:
- deoxybrevianamide E (MNXM1100358; chebi:72948), C21H25N3O2, charge 0, SMILES C=CC(C)(C)C1=C(C[C@@H]2NC(=O)[C@@H]3CCCN3C2=O)C2=C(C=CC=C2)N1
- NAD(P)H (MNXM162231; metacycM:NADH-P-OR-NOP), C21H26N7O14P2*, charge -2, SMILES [*]O[C@@H]1[C@H](O)[C@@H](COP(=O)([O-])OP(=O)([O-])OC[C@H]2O[C@@H](N3C=CCC(C(N)=O)=C3)[C@H](O)[C@@H]2O)O[C@H]1N1C=NC2=C1N=CN=C2N
- O2 (MNXM735438; chebi:15379), O2, charge 0, SMILES O=O
- 6-hydroxydeoxybrevianamide E (MNXM1100834; chebi:145682), C21H25N3O3, charge 0, SMILES C=CC(C)(C)C1=C(C[C@@H]2NC(=O)[C@@H]3CCCN3C2=O)C2=C(C=C(O)C=C2)N1
- NAD(P) (MNXM137; metacycM:NAD-P-OR-NOP), C21H25N7O14P2*, charge -1, SMILES [*]O[C@@H]1[C@H](O)[C@@H](COP(=O)([O-])OP(=O)([O-])OC[C@H]2O[C@@H]([N+]3=CC=CC(C(N)=O)=C3)[C@H](O)[C@@H]2O)O[C@H]1N1C=NC2=C(N)N=CN=C21
- H2O (WATER; mnx:WATER), H2O, charge 0, SMILES [H]O[H]

The same reaction in each source database:
- MetaCyc: deoxybrevianamide E + NAD(P)H + H+ + dioxygen => 6-hydroxy-deoxybrevianamide E + NAD(P)+ + H2O
- ModelSEED: O2 + H+ + NADH-P-OR-NOP + Deoxybrevianamide E = H2O + NAD-P-OR-NOP + 6-hydroxy-deoxybrevianamide E

Names: deoxybrevianamide E hydroxylase
EC numbers: 1.14.13
Source identifiers: MetaCyc RXN-16104, ModelSEED rxn47145
MetaNetX MNXR119852
